ATP:(R)-5-diphosphomevalonate carboxy-lyase (adding ATP; isopentenyl-diphosphate-forming)
KEGG reaction R01121
Also called: ATP:(R)-5-diphosphomevalonate carboxy-lyase (dehydrating)

## Equation
ATP + (R)-5-Diphosphomevalonate <=> ADP + Orthophosphate + Isopentenyl diphosphate + CO2

## Compounds
* ATP (C00002, C10H16N5O13P3)
* ADP (C00008, C10H15N5O10P2)
* Orthophosphate (C00009, H3PO4)
* CO2 (C00011, CO2)
* Isopentenyl diphosphate (C00129, C5H12O7P2)
* (R)-5-Diphosphomevalonate (C01143, C6H14O10P2)

## Substrate-product pairs
* ATP / ADP (RC00002)
* Isopentenyl diphosphate / (R)-5-Diphosphomevalonate (RC00453)

## Pathways
* Terpenoid backbone biosynthesis (map00900)
* Metabolic pathways (map01100)
* Biosynthesis of secondary metabolites (map01110)

## Modules
* C5 isoprenoid biosynthesis, mevalonate pathway (M00095)

## Enzymes
* diphosphomevalonate decarboxylase (EC 4.1.1.33)

## Orthologs
* diphosphomevalonate decarboxylase (MVD, mvaD, K01597): human MVD; budding yeast MVD1; Arabidopsis MVD1, AT3G54250

## Comment
* possibly intermediate ((R)-5-diphospho-3-phosphomevalonate)

## Cross-references
* RHEA: 23735
